AAK1 (AP2 associated kinase 1)
Homo sapiens, PhosphoSitePlus kinase-substrate dataset

Notation: residue and position, then seven residues on each side, with modifiable residues in lower case

Substrates (2):
- AP2M1 (adaptor related protein complex 2 subunit mu 1): T156 SQItsQVtGQIGWRR (in vivo)
- NUMB (NUMB endocytic adaptor protein): T102 LRVVDEKtKDLIVDQ in PID (in vivo and in vitro)
